Reaction: 1,2-Diacyl-sn-glycerol (1-octadecanoyl,2-(9Z)-octadecenoyl, 18:0/18:1(9Z)) (MNXM145575) + octadecanoate (MNXM236) = 1,3-dioctadecanoyl-2-(9Z-octadecenoyl)-sn-glycerol (MNXM146636) + H2O (WATER)
Not balanced or not checked.
Compounds:
- 1,2-Diacyl-sn-glycerol (1-octadecanoyl,2-(9Z)-octadecenoyl, 18:0/18:1(9Z)) (MNXM145575; biggM:12dgr1801819Z)
- octadecanoate (MNXM236; chebi:25629), C18H35O2, charge -1, SMILES CCCCCCCCCCCCCCCCCC(=O)[O-]
- 1,3-dioctadecanoyl-2-(9Z-octadecenoyl)-sn-glycerol (MNXM146636; slm:000176959), C57H108O6, charge 0, SMILES CCCCCCCC/C=C\CCCCCCCC(=O)OC(COC(=O)CCCCCCCCCCCCCCCCC)COC(=O)CCCCCCCCCCCCCCCCC
- H2O (WATER; mnx:WATER), H2O, charge 0, SMILES [H]O[H]

The same reaction in each source database:
- BiGG: H+ + Octadecanoate (n-C18:0) + 1,2-Diacyl-sn-glycerol (1-octadecanoyl,2-(9Z)-octadecenoyl, 18:0/18:1(9Z)) = H2O H2O + Triacylglycerol (18:0/18:1(9Z)/18:0)
- ModelSEED: H2O + Triacylglycerol (18:0/18:1(9Z)/18:0) = H+ + ocdca + 1,2-Diacyl-sn-glycerol (1-octadecanoyl,2-(9Z)-octadecenoyl, 18:0/18:1(9Z))

Names: Triacylglycerol acylhydrolase (18:0/18:1(9Z)/18:0); triacylglycerol acylhydrolase (18:0/18:1(9Z)/18:0); R_TAGAH1801819Z180

Source identifiers: BiGG TAGAH1801819Z180, ModelSEED rxn35106
MetaNetX MNXR104678
